Organism: Salmonella paratyphi B (strain ATCC BAA-1250 / SPB7)

Member: Anaerobic nitric oxide reductase transcription regulator NorR, gene norR (SPAB_03530), UniProt A9N0D7
  Function: Required for the expression of anaerobic nitric oxide (NO) reductase, acts as a transcriptional activator for at least the norVW operon. Activation also requires sigma-54.
  Evidence for the pathway: by sequence model
Member: Anaerobic nitric oxide reductase flavorubredoxin, gene norV (SPAB_03531), UniProt A9N0D9
  Cofactors: Fe cation, FMN
  Location: Cytoplasm
  Function: Anaerobic nitric oxide reductase; uses NADH to detoxify nitric oxide (NO), protecting several 4Fe-4S NO-sensitive enzymes. Has at least 2 reductase partners, only one of which (NorW, flavorubredoxin reductase) has been identified. NO probably binds to the di-iron center; electrons enter from the NorW at rubredoxin and are transferred sequentially to the FMN center and the di-iron center. Also able to function as an aerobic oxygen reductase.
  Evidence for the pathway: by sequence model
Member: Nitric oxide reductase FlRd-NAD(+) reductase, gene norW (SPAB_03533), UniProt A9N0E0, EC 1.18.1.-
  2 reduced [nitric oxide reductase rubredoxin domain] + NAD(+) + H(+) = 2 oxidized [nitric oxide reductase rubredoxin domain] + NADH [RHEA:42960]
  Cofactors: FAD
  Location: Cytoplasm
  Function: One of at least two accessory proteins for anaerobic nitric oxide (NO) reductase. Reduces the rubredoxin moiety of NO reductase.
  Evidence for the pathway: by sequence model

Pathway: nitric oxide reduction (nitrogen metabolism) in Salmonella paratyphi B (strain ATCC BAA-1250 / SPB7).
